EIF5A (eukaryotic translation initiation factor 5A)
Homo sapiens, CollecTRI2

Regulator class: other regulator or complex
Content: signed links from curated resources and from text mining of abstracts (ExTRI2); counts in brackets are statements of an increase or a decrease

Activated targets (1):
- TP53 (tumor protein p53): GOA, SIGNOR (3 up, 0 down); PMID 15371445
